dTDP-α-D-ravidosamine and dTDP-4-acetyl-α-D-ravidosamine biosynthesis

Organisms with evidence: Escherichia coli str. K-12 substr. MG1655, Saccharopolyspora spinosa, Haloferax volcanii, Streptomyces antibioticus, Saccharopolyspora erythraea NRRL 2338, Escherichia coli, Streptomyces sp. KCTC 0041BP, Aneurinibacillus thermoaerophilus, Streptomyces venezuelae, Actinoalloteichus caeruleus, Streptomyces argillaceus, Streptomyces ravidus, Streptomyces fradiae, Streptomyces peucetius subsp. caesius, Sulfurisphaera tokodaii, Micromonospora megalomicea, Streptomyces venezuelae ATCC 10712, Shewanella denitrificans OS217
Source: MetaCyc
The source copy stores no step order; order and directions below are inferred from shared metabolites.

Reactions in order:
1. dTTP + α-D-glucopyranose 1-phosphate + H+ => dTDP-α-D-glucose + diphosphate (EC 2.7.7.24; DTDPGLUCOSEPP-RXN)
   enzyme: dTDP-glucose pyrophosphorylase [Escherichia coli], encoded by rffH (b3789); located in cytosol
   enzyme: glucose-1-phosphate thymidylyltransferase [Saccharopolyspora spinosa], encoded by gtt (Q93EK1)
   enzyme: glucose-1-phosphate thymidylyltransferase [Haloferax volcanii], encoded by agl11 (HVO_2057)
   enzyme: glucose-1-phosphate thymidylyltransferase [Streptomyces antibioticus], encoded by oleS (Q9RR29)
   enzyme: glucose-1-phosphate thymidylyltransferase [Saccharopolyspora erythraea], encoded by rfbA (A4FPS2)
   enzyme: glucose-1-phosphate thymidylyltransferase [Escherichia coli], encoded by rmlA (Q6E7F3)
   enzyme: glucose-1-phosphate thymidylyltransferase [Streptomyces sp. KCTC 0041BP], encoded by gerD (Q331R2)
   enzyme: glucose-1-phosphate thymidylyltransferase [Aneurinibacillus thermoaerophilus], encoded by rmlA (Q6T1W3)
   enzyme: glucose-1-phosphate thymidylyltransferase [Streptomyces venezuelae], encoded by desIII (Q9ZGH2), jadQ
   enzyme: glucose-1-phosphate thymidylyltransferase [Actinoalloteichus caeruleus], encoded by novV (Q9L9E6)
   enzyme: dTDP-glucose pyrophosphorylase [Escherichia coli], encoded by rfbA (b2039); cofactors: Mg2+; inhibited by UDP-D-glucose (competitive), diphosphate, dTDP-β-L-rhamnose, dTDP-α-D-glucose; located in cytosol
   enzyme: glucose-1-phosphate thymidylyltransferase, gene not recorded
   enzyme: glucose-1-phosphate thymidylyltransferase [Streptomyces argillaceus], encoded by mtmD (Q194R4)
   enzyme: glucose-1-phosphate thymidylyltransferase [Streptomyces ravidus], encoded by ravd (D1H0J0)
   enzyme: glucose-1-phosphate thymidylyltransferase [Streptomyces fradiae], encoded by tylA1 (Q54143)
   enzyme: glucose-1-phosphate thymidylyltransferase [Streptomyces peucetius subsp. caesius], encoded by dnmL (C6K8M0)
   enzyme: glucose-1-phosphate thymidylyltransferase [Sulfolobus tokodaii], encoded by ST0452 (STK_04520); cofactors: Mg2+
   enzyme: glucose-1-phosphate thymidylyltransferase [Micromonospora megalomicea], encoded by megL
2. dTDP-α-D-glucose => H2O + dTDP-4-dehydro-6-deoxy-α-D-glucopyranose (EC 4.2.1.46; DTDPGLUCDEHYDRAT-RXN)
   enzyme: dTDP-glucose 4,6-dehydratase [Streptomyces sp. KCTC 0041BP], encoded by gerE (Q331R3); cofactors: NAD+
   enzyme: dTDP-glucose 4,6-dehydratase [Escherichia coli], encoded by rmlB (Q6E7F4)
   enzyme: dTDP-glucose 4,6-dehydratase [Aneurinibacillus thermoaerophilus], encoded by rmlB (Q6T1W2)
   enzyme: dTDP-glucose 4,6-dehydratase [Streptomyces venezuelae], encoded by desIV (Q9ZGH3), jadT (Q939Q5)
   enzyme: dTDP-glucose 4,6-dehydratase [Actinoalloteichus caeruleus], encoded by novT (Q9L9E8)
   enzyme: dTDP-glucose 4,6-dehydratase, gene not recorded
   enzyme: dTDP-glucose 4,6-dehydratase [Streptomyces fradiae], encoded by tylA2 (Q54144)
   enzyme: dTDP-glucose 4,6-dehydratase [Escherichia coli], encoded by rfbB (b2041); cofactors: NAD+; inhibited by R'C(R)SH, dTDP-6-deoxy-α-D-glucose (competitive); located in cytosol
   enzyme: dTDP-glucose 4,6-dehydratase [Streptomyces argillaceus], encoded by mtmE (Q194R3)
   enzyme: dTDP-D-glucose 4,6-dehydratase [Streptomyces peucetius subsp. caesius], encoded by dnmM (Q9R5L1); cofactors: NAD+
   enzyme: dTDP-glucose 4,6-dehydratase [Streptomyces ravidus], encoded by ravE (D1H0J1); cofactors: NAD+
   enzyme: dTDP-glucose 4,6-dehydratase [Streptomyces antibioticus], encoded by oleE (Q9RR28)
   enzyme: dTDP-glucose-4,6-dehydratase [Haloferax volcanii], encoded by agl12 (HVO_2059)
   enzyme: dTDP-glucose 4,6-dehydratase [Saccharopolyspora erythraea], encoded by gdh (Q54116); cofactors: NAD+; inhibited by dTTP (competitive), dTDP (competitive)
   enzyme: dTDP-glucose 4,6-dehydratase [Escherichia coli], encoded by rffG (b3788); cofactors: NAD+; located in cytosol
   enzyme: dTDP-glucose 4,6-dehydratase [Saccharopolyspora spinosa], encoded by gdh (Q93EK0); activated by NAD+
   enzyme: dTDP-glucose 4,6-dehydratase [Micromonospora megalomicea], encoded by megM
3. dTDP-4-dehydro-6-deoxy-α-D-glucopyranose => dTDP-3-dehydro-6-deoxy-α-D-galactopyranose (EC 5.3.2.3; RXN-12839)
   enzyme: dTDP-6-deoxy-3,4-keto-hexulose isomerase [Shewanella denitrificans OS217], encoded by fdtD (Q12KT8)
   enzyme: dTDP-6-deoxy-3,4-keto-hexulose isomerase [Streptomyces ravidus], encoded by ravIM (D1H0I6)
   enzyme: dTDP-6-deoxy-3,4-keto-hexulose isomerase [Aneurinibacillus thermoaerophilus], encoded by fdtA (Q6T1W8)
4. dTDP-3-dehydro-6-deoxy-α-D-galactopyranose + L-glutamate <=> dTDP-3-amino-3,6-dideoxy-α-D-galactopyranose + 2-oxoglutarate (EC 2.6.1.90; RXN-12811)
   enzyme: dTDP-3-amino-3,6-dideoxy-α-D-galactopyranose transaminase, gene not recorded (protein dTDP-3-amino-3,6-dideoxy-α-D-galactopyranose transaminase monomer); cofactors: pyridoxal 5'-phosphate
   enzyme: dTDP-3-amino-3,6-dideoxy-α-D-galactopyranose transaminase [Aneurinibacillus thermoaerophilus], encoded by fdtB (Q6T1W6)
   enzyme: dTDP-3-amino-3,6-dideoxy-alpha-D-galactopyranose transaminase [Streptomyces ravidus], encoded by ravAMT
5. 2 S-adenosyl-L-methionine + dTDP-3-amino-3,6-dideoxy-α-D-galactopyranose => 2 S-adenosyl-L-homocysteine + dTDP-D-ravidosamine + 2 H+ (EC 2.1.1.236; RXN-12773)
   enzyme: dTDP-3-amino-3,6-dideoxy-α-D-galactopyranose N,N-dimethyltransferase [Streptomyces ravidus], encoded by ravNMT (D1H0I7)
6. dTDP-D-ravidosamine + acetyl-CoA => dTDP-4-acetyl-D-ravidosamine + coenzyme A (EC 2.3.1.-; RXN-16841)
   enzyme: ravidosamine 4-O-acetyltransferase [Streptomyces ravidus], encoded by ravW (D1H0I0)

Genes (38): rffH, gtt, agl11, oleS, rfbA, rmlA, gerD, desIII, novV, mtmD, ravd, tylA1, dnmL, ST0452, megL, jadQ, gerE, rmlB, desIV, novT, tylA2, rfbB, jadT, mtmE, dnmM, ravE, oleE, agl12, gdh, rffG, megM, fdtD, ravIM, fdtA, fdtB, ravAMT, ravNMT, ravW

Identifier: PWY-7688
Synonyms: dTDP-α-D-ravidosamine and dTDP-4-acetyl-α-D-ravidosamine biosynthesis
Pathway class: dTDP-sugar Biosynthesis
Expected taxonomic range: Bacteria
